GFPT1 (Homo sapiens): relations recorded in PhosphoSitePlus

GFPT1 has its phosphorylation controlled by CAMK2A [PMID 16964243, 17941647, 18318008, 18491316, 18578522, 18669648 and 46 more]; PRKAA1 [PMID 16964243, 17941647, 18318008, 18491316, 18578522, 18669648 and 49 more]; PRKACA [PMID 9836513, 10806197, 21406692, 22617229, 23186163, 23312004 and 4 more].